MNXR163646: [SoxY protein]-S-sulfosulfanyl-L-cysteine sulfohydrolase

Reaction: an S-sulfosulfanyl-L-cysteine residue (MNXM147963) + H2O (WATER) = H(+) (MNXM1) + S-sulfanyl-L-cysteine residue (MNXM36420) + sulfate (MNXM58)
Mass and charge balanced.
Compounds:
- an S-sulfosulfanyl-L-cysteine residue (MNXM147963; chebi:139321), C3H4NO4S3*2, charge -1, SMILES [*]N[C@@H](CSSS(=O)(=O)[O-])C([*])=O
- H2O (WATER; mnx:WATER), H2O, charge 0, SMILES [H]O[H]
- H(+) (MNXM1; mnx:PROTON), H, charge 1, SMILES [H+]
- S-sulfanyl-L-cysteine residue (MNXM36420; chebi:61963), C3H5NOS2*2, charge 0, SMILES [*]N[C@@H](CSS)C([*])=O
- sulfate (MNXM58; chebi:16189), O4S, charge -2, SMILES O=S(=O)([O-])[O-]
EC numbers: 3.1.6.20 (S-sulfosulfanyl-L-cysteine sulfohydrolase)

The same reaction in each source database:
- KEGG R12096 ([SoxY protein]-S-sulfosulfanyl-L-cysteine sulfohydrolase): [SoxY protein]-S-sulfosulfanyl-L-cysteine + H2O <=> [SoxY protein]-S-sulfanyl-L-cysteine + Sulfate
